Organism: Prochlorococcus marinus (strain NATL1A)

Sub-pathway: dimethylallyl diphosphate from (2E)-4-hydroxy-3-methylbutenyl diphosphate
Step 1 of 1: 4-hydroxy-3-methylbut-2-enyl diphosphate reductase, gene ispH (NATL1_03421), UniProt A2C096, EC 1.17.7.4
  isopentenyl diphosphate + 2 oxidized [2Fe-2S]-[ferredoxin] + H2O = (2E)-4-hydroxy-3-methylbut-2-enyl diphosphate + 2 reduced [2Fe-2S]-[ferredoxin] + 2 H(+) [RHEA:24488]
  dimethylallyl diphosphate + 2 oxidized [2Fe-2S]-[ferredoxin] + H2O = (2E)-4-hydroxy-3-methylbut-2-enyl diphosphate + 2 reduced [2Fe-2S]-[ferredoxin] + 2 H(+) [RHEA:24825]
  Cofactors: [4Fe-4S] cluster
  Evidence for the pathway: by sequence model

Pathway: dimethylallyl diphosphate biosynthesis (isoprenoid biosynthesis) in Prochlorococcus marinus (strain NATL1A).
